SAPCD1-AS1 (Homo sapiens): relations recorded in Comparative Toxicogenomics Database

SAPCD1-AS1 is affected by S-(1,2-dichlorovinyl)-L-cysteine [PMID 35811015]; lipopolysaccharide [PMID 35811015].